Identifying miRNA/mRNA negative regulation pairs in colorectal cancer
Identifying miRNA/mRNA negative regulation pairs in colorectal cancer. Xile Zhou, et al. Sci Rep. 2015;5:12995. PMC4534763, F6

Red represented the up-regulated genes while green represented the down-regulated genes.

Candidate Homo sapiens genes, from OCR of the figure and alias matching: RAD21, SMAD2, SMAD3, SMAD4, BUB3, PCNA, CDK2, CDK7, PLK1, CDH1, CDC6, SKP2, E2F4, ORC3
